HSP31 (SGD:S000002941)
GO-CAM causal activity model. Organism: Saccharomyces cerevisiae S288C.

Annotated activities:
- HSP31 has glyoxalase III activity [PMID 24302734]
- HSP31 acts in cellular response to oxidative stress [PMID 17395014]
- HSP31 acts in obsolete methylglyoxal catabolic process to lactate [PMID 24302734]
- HSP31 acts in cellular response to nutrient levels [PMID 24706893]
- HSP31 acts in protein folding [PMID 26306045]
- HSP31 has protein folding chaperone [PMID 26306045]
Other statements:
- HSP31 (located in P-body) [PMID 24706893]
- HSP31 (located in cytoplasmic stress granule) [PMID 24706893]
- HSP31 (located in cytoplasmic stress granule) [PMID 26777405]